Reaction: Apaf-1-Caspase-9-XIAP complex <-> pool (SABIO-RK)

Homo sapiens: enzyme, APAF1 (O14727), CASP9 (P55211), XIAP (P98170). Source: Mathematical modeling identifies inhibitors of apoptosis as mediators of positive feedback and bistability (PMID 16978046).
  - Apaf-1-Caspase-9-XIAP complex => pool